A KEGG ortholog group

Pathways
* Long-term depression (map04730)

Functional classification
* KEGG Orthology (KO) > Brite Hierarchies > Protein families: signaling and cellular processes > GTP-binding proteins
* GTP-binding proteins > Heterotrimeric G-proteins > Alpha Subunits > Alpha type 1 (Gi/o) [OT]

This ortholog is guanine nucleotide-binding protein G(z) subunit alpha.
KEGG ortholog K04535
Symbol: GNAZ

Genes in model organisms
* Homo sapiens (human): GNAZ
* Mus musculus (house mouse): Gnaz
* Rattus norvegicus (rat): Gnaz
* Danio rerio (zebrafish): gnaz

References
* Milligan G and Kostenis E. Heterotrimeric G-proteins: a short history. Br J Pharmacol 147 Suppl 1:S46-55 (2006) doi:10.1038/sj.bjp.0706405
* Wettschureck N and Offermanns S. Mammalian G proteins and their cell type specific functions. Physiol Rev 85:1159-204 (2005) doi:10.1152/physrev.00003.2005
